Organism: Escherichia coli (strain 55989 / EAEC)

Sub-pathway: ppGpp from GTP
Step 2 of 2: Guanosine-5'-triphosphate,3'-diphosphate pyrophosphatase, gene gppA (EC55989_4250), UniProt B7L8C0, EC 3.6.1.40
  guanosine 3'-diphosphate 5'-triphosphate + H2O = guanosine 3',5'-bis(diphosphate) + phosphate + H(+) [RHEA:13073]
  Function: Catalyzes the conversion of pppGpp to ppGpp. Guanosine pentaphosphate (pppGpp) is a cytoplasmic signaling molecule which together with ppGpp controls the 'stringent response', an adaptive process that allows bacteria to respond to amino acid starvation, resulting in the coordinated regulation of numerous cellular activities.
  Evidence for the pathway: by sequence model

Pathway: ppGpp biosynthesis (purine metabolism) in Escherichia coli (strain 55989 / EAEC).
